MNXR158182: reaction in the MetaNetX namespace

Reaction: 5-hydroxy-3-[(3aS,4S,5R,7aS)-7a-methyl-1,5-dioxo-octahydro-1H-inden-4-yl]propanoyl-CoA + NAD(+) = 3-[(3aS,4S,7aS)-7a-Methyl-1,5-dioxo-octahydro-1H-inden-4-yl]propanoyl-CoA + NADH
Not balanced or not checked.
Compounds:
- 5-hydroxy-3-[(3aS,4S,5R,7aS)-7a-methyl-1,5-dioxo-octahydro-1H-inden-4-yl]propanoyl-CoA (MNXM1091990; biggM:5ohhipcoa)
- NAD(+) (MNXM8; chebi:57540), C21H26N7O14P2, charge -1, SMILES NC(=O)C1=CC=C[N+]([C@@H]2O[C@H](COP(=O)([O-])OP(=O)([O-])OC[C@H]3O[C@@H](N4C=NC5=C4N=CN=C5N)[C@H](O)[C@@H]3O)[C@@H](O)[C@H]2O)=C1
- 3-[(3aS,4S,7aS)-7a-Methyl-1,5-dioxo-octahydro-1H-inden-4-yl]propanoyl-CoA (MNXM1093175; biggM:hipcoa)
- NADH (MNXM10; chebi:57945), C21H27N7O14P2, charge -2, SMILES NC(=O)C1=CN([C@@H]2O[C@H](COP(=O)([O-])OP(=O)([O-])OC[C@H]3O[C@@H](N4C=NC5=C4N=CN=C5N)[C@H](O)[C@@H]3O)[C@@H](O)[C@H]2O)C=CC1

The same reaction in each source database:
- BiGG HIPB: Nicotinamide adenine dinucleotide + 5-hydroxy-3-[(3aS,4S,5R,7aS)-7a-methyl-1,5-dioxo-octahydro-1H-inden-4-yl]propanoyl-CoA = H+ + Nicotinamide adenine dinucleotide - reduced + 3-[(3aS,4S,7aS)-7a-Methyl-1,5-dioxo-octahydro-1H-inden-4-yl]propanoyl-CoA;
